GTF3C3
Organism: Homo sapiens
Identifier: Q9Y5Q9
Protein name: General transcription factor 3C polypeptide 3

Regulation collected from pathway and interaction resources:
Signalling regulators without a cited paper, each activates GTF3C3: MAPK7 [Wang]
Binding partners, no direction known: BRF1 [HPRD, SPIKE; PMID 10373544, 16713569]; GTF3C5 [HINT, HPRD; PMID 33961781, 37418517, 10373544]; MYC [HINT, IntAct, SPIKE; PMID 17353931, 32814053]

Intercellular roles and location: intracellular, transmembrane